L-tryptophan(out) + L-aspartate(in) = L-tryptophan(in) + L-aspartate(out)
Rhea reaction RHEA:76335

Left side:
- L-tryptophan [L-tryptophan zwitterion] (outside): CHEBI:57912; formula C11H12N2O2, charge 0; SMILES [NH3+][C@@H](Cc1c[nH]c2ccccc12)C(=O)[O-]
- L-aspartate [L-aspartate(1−)] (inside): CHEBI:29991; formula C4H6NO4, charge -1; SMILES [NH3+][C@@H](CC(=O)[O-])C(=O)[O-]
Right side:
- L-tryptophan [L-tryptophan zwitterion] (inside): CHEBI:57912; formula C11H12N2O2, charge 0; SMILES [NH3+][C@@H](Cc1c[nH]c2ccccc12)C(=O)[O-]
- L-aspartate [L-aspartate(1−)] (outside): CHEBI:29991; formula C4H6NO4, charge -1; SMILES [NH3+][C@@H](CC(=O)[O-])C(=O)[O-]
Reaction SMILES (left to right): [NH3+][C@@H](CC1=CNC2=C1C=CC=C2)C(=O)[O-].[NH3+][C@@H](CC(=O)[O-])C(=O)[O-]>>[NH3+][C@@H](CC1=CNC2=C1C=CC=C2)C(=O)[O-].[NH3+][C@@H](CC(=O)[O-])C(=O)[O-]
Status: approved, transport across a membrane, chemically balanced.

Enzymes curated in Swiss-Prot (3 proteins, 3 organisms):
- Mus musculus (Mouse): Slc7a13, Solute carrier family 7 member 13 (Q91WN3; experimental; PMID:26739563)
- Homo sapiens (Human): SLC7A13, Solute carrier family 7 member 13 (Q8TCU3; by similarity)
- Rattus norvegicus (Rat): Slc7a13, Solute carrier family 7 member 13 (Q5RKI7; by similarity)

Literature: PMID:26739563
